Relations of Homo sapiens SFTPA1 in Comparative Toxicogenomics Database, through Pathway Commons
This database curates links between chemicals and genes. Its gene-to-gene pairs are inferred by rule, often only because both genes are linked to the same chemical, so the cited papers may not show a direct effect.

SFTPA1 controls expression of CXCL8 [PMID 11781168, 14617519]; TNF [PMID 11781168, 14617519].
SFTPA1 has its expression controlled by JUN [PMID 35689653].
SFTPA1 is affected by 2-(2-amino-3-methoxyphenyl)chromen-4-one [PMID 21474333]; CGP 52608 [PMID 28238834]; N-acetyl-L-cysteine [PMID 35689653]; Resveratrol [PMID 23557933]; anthra[1,9-cd]pyrazol-6(2H)-one [PMID 35689653]; benzo[a]pyrene [PMID 27901495]; bleomycin A2 [PMID 14617519]; butanal [PMID 26079696]; calcitriol [PMID 15951333]; dexamethasone [PMID 16857225]; lipopolysaccharide [PMID 21724861, 23567252]; ozone [PMID 14617519, 15065867]; paraquat [PMID 17174135, 17616020]; silicon dioxide [PMID 25895662, 35689653]; thiram [PMID 16857225]; valproic acid [PMID 29154799].
SFTPA1 is in a complex with RORA; SFTPA2.